FCER2: innate immunity interactions
Curated in InnateDB. Organism: Homo sapiens.

CD23 forms a complex with ITGAV :: ITGB5 (complex assembly). surface plasmon resonance, PMID 17540777
FCER2 physically associates with ITGAV (physical association). affinity chromatography technology, lymphoma cell line, PMID 17540777
FCER2 physically associates with ITGB5 (physical association). affinity chromatography technology, lymphoma cell line, PMID 17540777
IGHE directly interacts with FCER2 (direct interaction; IGHE DNA). x-ray crystallography, PMID 24598915
NOTCH2 physically associates with FCER2 promoter (physical association). electrophoretic mobility supershift assay, mononuclear cell, peripheral blood, PMID 19995395